Automatic matches of the figure's words to Homo sapiens gene names (unchecked): SMAD4, SPSB1, GRP

Caption: TGF-β activated the Erk MAPK pathway. Activated TβR I recruits and phosphorylates the Shc adaptor protein ShcA. Actived TGF-β promotes the formation of the ShcA/Grb2/SOS complex, Ras connects, and degrades SPSB1 via mono- and deubiquitination. TGF-β-induced GTP loading on Ras helps recruit Raf to the plasma membrane, resulting in the activation of Erk1/2 through MEKs. The activated Erk MAPK signaling pathway further influences the SMAD signaling pathway
Paper: Targeting TGF-β signal transduction for fibrosis and cancer therapy. Dandan Peng, et al. Mol Cancer. 2022;21:104. PMC9033932, F3
Pathway figure: Targeting TGFB signal transduction for fibrosis and cancer therapy
